A lipid-related gene of Macaca mulatta (LIPID MAPS Proteome Database).

The entry described above is Plch1, phospholipase C, eta 1 (Macaca mulatta).